TEX15: pathway-derived functional interactions
Reactome functional interaction network. Organism: Homo sapiens.

- TEX15 acts on [activation] ATM, BRCA1, BRCA2, CDK4, DMC1, H2AX, H3-4, H4C1, RAD51, RPA1, RPA2, RPA3.
- TEX15 is acted on by [expression control] CEBPB, CHD2, FOXA1, FOXA2, HNF4A, HNF4G, MYC, RAD21, RXRA, TBP.
- TEX15 is functionally linked, without direction, to [same reaction] RAD51C.